CHD chromatin remodelers

Organism: Homo sapiens
Source: Reactome R-HSA-9937848

Parent pathway: ATP-dependent chromatin remodelers
Contains the pathways:
- CHD3, CHD4, CHD5 subfamily
- CHD6, CHD7, CHD8, CHD9 subfamily
- CHD1 and CHD2 subfamily

Mammalian CHD complexes are ATP-dependent chromatin remodelers that have one of nine chromodomain and helicase-like domain (CHD) proteins providing the catalytic ATPase and DNA translocase functions (reviewed in Clapier et al, 2017; Mills, 2017; Alendar and Berns, 2021; Eustermann et al, 2024). In addition to the SNF2/helicase C ATPase domain, human CHD proteins are characterized by two N-terminal chromodomains that interact with methylated histone tails (Flanagan et al, 2005; Sims et al, 2005), a 'NegC' domain that negatively regulates the ATPase domain (Hauk et al, 2010), and, in some cases, a C-terminal DNA-binding domain (Stokes and Perry, 1995; Ryan et al, 2011; reviewed in Clapier et al, 2017). CHD family members are implicated in regulation of nucleosome assembly and spacing, repositioning and nucleosome editing (reviewed in Clapier et al, 2017; Alendar and Berns, 2021; Eustermann et al, 2024).
CHD proteins are grouped into three subfamilies based on their other domains and mode of action.
Human CHD1 and CHD2, neither of which is very well studied, are part of Subfamily I. Members of this family have an N-terminal DNA binding region that preferentially interacts with AT-rich DNA (Stokes et al, 1995; Ryan et al, 2011). Based on studies in S. cerevisiae, which has a single CHD protein, CHD1, subfamily 1 members appear to function as monomeric or dimeric ATPases, and may additionally interact with CHD2 (Tran et al, 2000; Luijsterburg et al, 2016; reviewed in Marfella and Imbalzano, 2007; Alendar and Berns, 2021). Human CHD1 has been shown to bind to H3K4 marks and may function in transcriptional activation (Sims et al, 2005; Sims et al, 2007; Flanagan et al, 2005).
Human CHD3, CHD4 and CHD5 are part of Subfamily II and are characterized by the presence of two plant homeodomains (PHD), zinc finger-like domains that have been shown to bind to trimethylated histones (Mansfield et al, 2011; Watson et al, 2012). CHD3, 4 and 5 all participate as the ATPase component of distinct NuRD (nucleosome remodeling deacetylase) complexes that couple ATP-dependent nucleosome remodeling with histone deacetylase activity (Hoffmeister et al, 2017; Kolla et al, 2015; Miccio et al, 2010; reviewed in Alendar and Berns 2021; Boulasiki et al, 2023; Eusterman et al, 2024; Asmamaw et al, 2024).
Human CHD6, CHD7, CHD8 and CHD9 are part of Subfamily III and are orthologs of the Drosophila Kismet enzyme (Daubresse et al, 1999). Subfamily III CHD proteins are characterized by the presence of SANT and BRK (Brahma Kismet) domains, both commonly found in proteins involved in histone binding and chromatin remodeling (reviewed in Mills, 2017; Alendar and Berns, 2021). Human Subfamily III members have been shown to act as both transcriptional co-activators and co-repressors (reviewed in Mills, 2017; Alendar and Berns, 2021; Zhang et al, 2024).
Evidence (PubMed): 34725129, 28096241, 21623345, 28977666, 37190088, 25825869, 38367868, 19927129, 18042460, 10811623, 16263726, 7739555, 26895424, 28512350, 22575888, 38081975, 16372014, 17350655, 10021337, 20832723, 38971208, 21278251

Members (sub-pathways included) (130): ADNP, ADNP2, AXIN2, CBX1, CBX3, CDC73, CDK2AP1, CDK2AP2, CHD1, CHD2, CHD3, CHD4, CHD5, CHD6, CHD7, CHD8, CHD9, CHERP, CREBBP, CTCF, CTNNB1, CTR9, DDX42, DDX46, DHX15, DKK2, EP300, FAM124B, FBP1, G6PC1, GATAD2A, GATAD2B, H2AB1, H2AC14, H2AC18, H2AC20, H2AC4, H2AC6, H2AC7, H2AJ, H2AX, H2AZ2, H2BC1, H2BC11, H2BC12, H2BC12L, H2BC13, H2BC14, H2BC15, H2BC17, H2BC21, H2BC26, H2BC3, H2BC4, H2BC5, H2BC9, H3-3A, H3C1, H3C15, H4C1, HDAC1, HDAC2, IGF2, IKZF1, IKZF2, IKZF3, LEO1, MAFK, MBD2, MBD3, MBD3L1, MBD3L2, MTA1, MTA2, MTA3, MYOD1, MYOG, NFE2L2, NKD2, NQO1, NR2C2, NR2F2, PAF1, PCK1, PHF5A, PHF6, PUF60, PWWP2A, PWWP2B, RBBP4, RBBP7, RBM17, RTF1, SF3A1, SF3A2, SF3A3, SF3B1, SF3B2, SF3B3, SF3B4, SF3B5, SF3B6, SKIC8, SMNDC1, SNRPA1, SNRPB, SNRPB2, SNRPD1, SNRPD2, SNRPD3, SNRPE, SNRPF, SNRPG, SNRPN, SSRP1, SUMO1, SUPT16H, TCF12, TCF19, TCF3, TCF4, U2SURP, UBE2I, WDR5, X59360, ZMYND8, ZNF532, ZNF592, ZNF687, ZNF827
Influenza A virus (A/Puerto Rico/8/1934(H1N1)) genes: NP, PA, PB1, PB2
Influenza A virus genes: NS, Unknown